AQP5 (aquaporin 5)
Signalling relations curated in SPIKE. Organism: Homo sapiens.

- Upstream: MIR96 inhibits (-) AQP5. Luciferase activity assay [Mencia 2009, PMID 19363479]
- Interacts with: MDFI (IP) [PMID 16189514, 16713569]